MIR4436A: innate immunity interactions
Curated in InnateDB. Organism: Homo sapiens.

MIR4436A interacts with POLR2F (transcriptional regulation; MIR4436A dna). chromatin immunoprecipitation assay, lymphocyte, Burkitt lymphoma cell line, PMID 23994473